# Small cell carcinoma of lung
Organism: Homo sapiens
Source: DisGeNet, disease

Members (54):
- ADCY1, AKT1, ASCL1, AVP, BCLAF1, CDYL, CKB, CNTNAP2, COL22A1, COL4A2, CREBBP, CSF3, DIP2C, DMPK, EGFR, ELAVL2, EP300, EPHA7, EPHB3, FER, FGFR1, GRIK3, GRM8, ID2, INSM1, KHSRP, KIF21A, KIT, KMT2A, LYRM9, MYCL, MYO18B, NDRG1, PAK6, PLSCR4, POMK, PTEN, RASSF8, RB1, RIMS2, RUNX1T1, SATB2, SLIT2, SMARCA4, SOX2, STK31, TAF1L, TAOK3, TMEM132D, TP53
- TP73, TTBK2, TTN, ZDBF2